allantoicase (alc, PA1515)

Organism: Pseudomonas aeruginosa PAO1
Location: Cytoplasmic
General function: allantoin catabolic process
Specific function: allantoicase activity

Reactions:
allantoate + H2O => S-ureidoglycolate + urea

Gene Ontology:
Function: allantoicase activity
Process: allantoin catabolic process